miRNAs regulating the PI3K/AKT/mTOR signaling pathway
The Role and Mechanisms of miRNAs on Ovarian Granulosa Cells: A Literature Review. Siyu Chen, et al. Genes (Basel). 2026 Feb;17(2). PMC12940779, F1

miRNAs regulating the PI3K/AKT/mTOR signaling pathway. This schematic illustrates complex post-transcriptional regulation of the central PI3K/AKT/mTOR cascade by multiple miRNAs. Inhibitory miRNAs (red lines) suppress pathway components: let-7d-3p targets TLR4; miR-431 targets IRS2; miR-10b targets PAI-1; miR-101-3p targets STC1; and PTEN acts as a natural brake by converting PIP3 to PIP2. Modulatory miRNAs (black arrows) target regulatory nodes: miR-126-3p targets PIK3R2; miR-29 targets PTX3; miR-21-3p targets VEGFA; miR-103 modulates mTOR; miR-15a-5p targets IRS1; miR-383-5p targets CIRP; and miR-486-5p targets APPL1. Upon activation, PI3K phosphory lates PIP2 to PIP3, leading to AKT phosphorylation and mTORC1 activation. Downstream effectors regulate proliferation, survival, and metabolism

Automatic matches of the figure's words to Homo sapiens gene names (unchecked): IRS2, TLR4, PTEN, STC1, PTX3, IRS1, VEGFA, MTOR, HIF1A
Automatic matches of the figure's words to Mus musculus gene names (unchecked): Irs2, Tlr4, Pten, Stc1, Ptx3, Irs1, Vegfa, Mtor, Hif1a, Myc
